Organism: Homo sapiens
Source: UniProt tissue, tissue

Members (6):
1. ECT2, FAT2, HORMAD2, RRM2B, SDCBP, XAGE1B

Category: Squamous cell carcinoma